MNXR155808: Dihydroxynonaprenylbenzoate methyltransferase

Reaction: 3-Nonaprenyl-4,5-dihydroxybenzoate + S-adenosyl-L-methionine = 3-nonaprenyl-4-hydroxy-5-methoxybenzoate + S-adenosyl-L-homocysteine
Not balanced or not checked.
Compounds:
- 3-Nonaprenyl-4,5-dihydroxybenzoate (MNXM1091858; biggM:3npdhb)
- S-adenosyl-L-methionine (MNXM1363767; chebi:59789), C15H23N6O5S, charge 1, SMILES C[S+](CC[C@H]([NH3+])C(=O)[O-])C[C@H]1O[C@@H](N2C=NC3=C2N=CN=C3N)[C@H](O)[C@@H]1O
- 3-nonaprenyl-4-hydroxy-5-methoxybenzoate (MNXM1093353; biggM:me3dhnpdh)
- S-adenosyl-L-homocysteine (MNXM1102167; chebi:57856), C14H20N6O5S, charge 0, SMILES NC1=NC=NC2=C1N=CN2[C@@H]1O[C@H](CSCC[C@H]([NH3+])C(=O)[O-])[C@@H](O)[C@H]1O

The same reaction in each source database:
- BiGG DHNPBMT_m (Dihydroxynonaprenylbenzoate methyltransferase): S-Adenosyl-L-homocysteine + H+ + 3-nonaprenyl-4-hydroxy-5-methoxybenzoate = S-Adenosyl-L-methionine + 3-Nonaprenyl-4,5-dihydroxybenzoate
